dTDP-α-D-mycaminose biosynthesis

Organisms with evidence: Escherichia coli str. K-12 substr. MG1655, Saccharopolyspora spinosa, Haloferax volcanii, Streptomyces antibioticus, Saccharopolyspora erythraea NRRL 2338, Escherichia coli, Streptomyces sp. KCTC 0041BP, Aneurinibacillus thermoaerophilus, Streptomyces venezuelae, Actinoalloteichus caeruleus, Streptomyces argillaceus, Streptomyces ravidus, Streptomyces fradiae, Streptomyces peucetius subsp. caesius, Sulfurisphaera tokodaii, Micromonospora megalomicea, Streptomyces venezuelae ATCC 10712, Thermoanaerobacterium thermosaccharolyticum
Source: MetaCyc
The source copy stores no step order; order and directions below are inferred from shared metabolites.

Identifier: PWY-7414
Synonyms: dTDP-α-D-mycaminose biosynthesis
Pathway class: dTDP-sugar Biosynthesis
Expected taxonomic range: Streptomyces

Reaction steps:
1. dTTP + α-D-glucopyranose 1-phosphate + H+ => dTDP-α-D-glucose + diphosphate (EC 2.7.7.24; DTDPGLUCOSEPP-RXN)
   enzyme: dTDP-glucose pyrophosphorylase [Escherichia coli], encoded by rffH (b3789); located in cytosol
   enzyme: glucose-1-phosphate thymidylyltransferase [Saccharopolyspora spinosa], encoded by gtt (Q93EK1)
   enzyme: glucose-1-phosphate thymidylyltransferase [Haloferax volcanii], encoded by agl11 (HVO_2057)
   enzyme: glucose-1-phosphate thymidylyltransferase [Streptomyces antibioticus], encoded by oleS (Q9RR29)
   enzyme: glucose-1-phosphate thymidylyltransferase [Saccharopolyspora erythraea], encoded by rfbA (A4FPS2)
   enzyme: glucose-1-phosphate thymidylyltransferase [Escherichia coli], encoded by rmlA (Q6E7F3)
   enzyme: glucose-1-phosphate thymidylyltransferase [Streptomyces sp. KCTC 0041BP], encoded by gerD (Q331R2)
   enzyme: glucose-1-phosphate thymidylyltransferase [Aneurinibacillus thermoaerophilus], encoded by rmlA (Q6T1W3)
   enzyme: glucose-1-phosphate thymidylyltransferase [Streptomyces venezuelae], encoded by desIII (Q9ZGH2), jadQ
   enzyme: glucose-1-phosphate thymidylyltransferase [Actinoalloteichus caeruleus], encoded by novV (Q9L9E6)
   enzyme: dTDP-glucose pyrophosphorylase [Escherichia coli], encoded by rfbA (b2039); cofactors: Mg2+; inhibited by UDP-D-glucose (competitive), diphosphate, dTDP-β-L-rhamnose, dTDP-α-D-glucose; located in cytosol
   enzyme: glucose-1-phosphate thymidylyltransferase, gene not recorded
   enzyme: glucose-1-phosphate thymidylyltransferase [Streptomyces argillaceus], encoded by mtmD (Q194R4)
   enzyme: glucose-1-phosphate thymidylyltransferase [Streptomyces ravidus], encoded by ravd (D1H0J0)
   enzyme: glucose-1-phosphate thymidylyltransferase [Streptomyces fradiae], encoded by tylA1 (Q54143)
   enzyme: glucose-1-phosphate thymidylyltransferase [Streptomyces peucetius subsp. caesius], encoded by dnmL (C6K8M0)
   enzyme: glucose-1-phosphate thymidylyltransferase [Sulfolobus tokodaii], encoded by ST0452 (STK_04520); cofactors: Mg2+
   enzyme: glucose-1-phosphate thymidylyltransferase [Micromonospora megalomicea], encoded by megL
2. dTDP-α-D-glucose => H2O + dTDP-4-dehydro-6-deoxy-α-D-glucopyranose (EC 4.2.1.46; DTDPGLUCDEHYDRAT-RXN)
   enzyme: dTDP-glucose 4,6-dehydratase [Streptomyces sp. KCTC 0041BP], encoded by gerE (Q331R3); cofactors: NAD+
   enzyme: dTDP-glucose 4,6-dehydratase [Escherichia coli], encoded by rmlB (Q6E7F4)
   enzyme: dTDP-glucose 4,6-dehydratase [Aneurinibacillus thermoaerophilus], encoded by rmlB (Q6T1W2)
   enzyme: dTDP-glucose 4,6-dehydratase [Streptomyces venezuelae], encoded by desIV (Q9ZGH3), jadT (Q939Q5)
   enzyme: dTDP-glucose 4,6-dehydratase [Actinoalloteichus caeruleus], encoded by novT (Q9L9E8)
   enzyme: dTDP-glucose 4,6-dehydratase, gene not recorded
   enzyme: dTDP-glucose 4,6-dehydratase [Streptomyces fradiae], encoded by tylA2 (Q54144)
   enzyme: dTDP-glucose 4,6-dehydratase [Escherichia coli], encoded by rfbB (b2041); cofactors: NAD+; inhibited by R'C(R)SH, dTDP-6-deoxy-α-D-glucose (competitive); located in cytosol
   enzyme: dTDP-glucose 4,6-dehydratase [Streptomyces argillaceus], encoded by mtmE (Q194R3)
   enzyme: dTDP-D-glucose 4,6-dehydratase [Streptomyces peucetius subsp. caesius], encoded by dnmM (Q9R5L1); cofactors: NAD+
   enzyme: dTDP-glucose 4,6-dehydratase [Streptomyces ravidus], encoded by ravE (D1H0J1); cofactors: NAD+
   enzyme: dTDP-glucose 4,6-dehydratase [Streptomyces antibioticus], encoded by oleE (Q9RR28)
   enzyme: dTDP-glucose-4,6-dehydratase [Haloferax volcanii], encoded by agl12 (HVO_2059)
   enzyme: dTDP-glucose 4,6-dehydratase [Saccharopolyspora erythraea], encoded by gdh (Q54116); cofactors: NAD+; inhibited by dTTP (competitive), dTDP (competitive)
   enzyme: dTDP-glucose 4,6-dehydratase [Escherichia coli], encoded by rffG (b3788); cofactors: NAD+; located in cytosol
   enzyme: dTDP-glucose 4,6-dehydratase [Saccharopolyspora spinosa], encoded by gdh (Q93EK0); activated by NAD+
   enzyme: dTDP-glucose 4,6-dehydratase [Micromonospora megalomicea], encoded by megM
3. dTDP-4-dehydro-6-deoxy-α-D-glucopyranose => dTDP-3-dehydro-6-deoxy-α-D-glucopyranose (EC 5.3.2.4; RXN-12840)
   enzyme: TDP-4-oxo-6-deoxy-α-D-glucose-3,4-oxoisomerase [Thermoanaerobacterium thermosaccharolyticum], encoded by qdtA (Q6TFC5)
   enzyme: TDP-4-oxo-6-deoxy-α-D-glucose-3,4-oxoisomerase, gene not recorded (protein TDP-4-oxo-6-deoxy-α-D-glucose-3,4-oxoisomerase monomer)
   enzyme: TDP-4-oxo-6-deoxy-alpha-D-glucose-3,4-oxoisomerase [Streptomyces fradiae], encoded by tyl1a
4. dTDP-3-dehydro-6-deoxy-α-D-glucopyranose + L-glutamate <=> dTDP-3-amino-3,6-dideoxy-α-D-glucopyranose + 2-oxoglutarate (EC 2.6.1.89; RXN-12810)
   enzyme: dTDP-3-amino-3,6-dideoxy-α-D-glucopyranose transaminase [Streptomyces fradiae], encoded by tylB (Q54142); cofactors: pyridoxal 5'-phosphate
   enzyme: dTDP-3-amino-3,6-dideoxy-α-D-glucopyranose transaminase [Thermoanaerobacterium thermosaccharolyticum], encoded by qdtB (Q6TFC4); cofactors: pyridoxal 5'-phosphate
5. 2 S-adenosyl-L-methionine + dTDP-3-amino-3,6-dideoxy-α-D-glucopyranose => 2 S-adenosyl-L-homocysteine + dTDP-α-D-mycaminose + 2 H+ (EC 2.1.1.235; RXN-12772)
   enzyme: dTDP-3-amino-3,6-dideoxy-α-D-glucopyranose N,N-dimethyltransferase [Streptomyces fradiae], encoded by tylM1 (P95748)

Genes (36): rffH, gtt, agl11, oleS, rfbA, rmlA, gerD, desIII, novV, mtmD, ravd, tylA1, dnmL, ST0452, megL, jadQ, gerE, rmlB, desIV, novT, tylA2, rfbB, jadT, mtmE, dnmM, ravE, oleE, agl12, gdh, rffG, megM, qdtA, tyl1a, tylB, qdtB, tylM1
